# ATIAS_0.3NETWORK_CLUSTER_7

Organism: Arabidopsis thaliana
Source: PlantGSEA

Enriched GO terms: None  from  Atias et al. BMC Syst Biol. 2009; 3: 86

Genes (14):
3xHMG-box2, AT3G02640, AT3G51280, CDKB2;1, CSLD5, CYCA1;1, CYCB2;4, EB1C, ENODL15, FZR3, HIK, PME5, SYP111, UBC20

Collection: other
